EC 2.8.3.17, cinnamoyl-CoA:phenyllactate CoA-transferase (SABIO-RK enzyme)
Other names: (E)-cinnamoyl-CoA:(R)-phenyllactate CoA-transferase; FldA
Class: Transferases > Transferring sulfur-containing groups > CoA-transferases

Reactions measured:
- Cinnamoyl-CoA + Phenylpropanoate <-> trans-Cinnamate + Phenylpropionyl-CoA